pyridoxal 5'-phosphate salvage I

Organism: Escherichia coli K-12 MG1655
Source: EcoCyc 27.1

Identifier: PLPSAL-PWY
Synonyms: vitamin B6 salvage I
Pathway class: Vitamin B6 Biosynthesis
Part of: superpathway of pyridoxal 5'-phosphate biosynthesis and salvage
Linked pathways: pyridoxal -> transport of pyridoxal; pyridoxamine -> transport of pyridoxamine; pyridoxine -> pyridoxine transporter
Evidence: experimental
References: PMID 323431, 9537380, 8764513, 21182989

Summary:
General Background

Pyridoxal 5'-phosphate (PLP) is the biochemically active form of pyridoxine 5'-phosphate (PNP) or vitamin B6. PLP is an essential cofactor of numerous metabolic enzymes, predominantly in amino acid metabolism. It is one of the most versatile cofactors that participates in transamination, decarboxylation, racemization, Cα-Cβ cleavage and α-β elimination reactions. The de novo biosynthesis of PLP by E. coli is described in pyridoxal 5'-phosphate biosynthesis I.

About This Pathway

E. coli is able to take up pyridoxal (PL), pyridoxine (PN) and pyridoxamine (PM) from the environment and utilize these compounds for the synthesis of PLP.

The contribution of pyridoxal reductase to PLP salvage was discovered because a pdxH mutant requires much higher levels of pyridoxal supplementation to reach the same growth yield as a pdxJ mutant. This suggests that the conversion of PL to PN, followed by action of PdxK and PdxH, is catalytically favored over the conversion of PL to PLP [PMID 32253339].

Reaction steps:
1. H+ + NADPH + pyridoxal <=> NADP+ + pyridoxine (EC 1.1.1.65; PYRIDOXINE-4-DEHYDROGENASE-RXN)
   enzyme: pyridoxal reductase, encoded by pdxI (b1406); Km pyridoxal 31 µM; kcat pyridoxal 84 /s; evidence: experimental, PMID 27941785, 32253339
2. ATP + pyridoxine => H+ + ADP + pyridoxine 5'-phosphate (EC 2.7.1.35; PNKIN-RXN)
   enzyme: pyridoxine kinase, encoded by pdxK (b2418); cofactors: Mg2+; inhibited by 4-amino-2-methyl-5-pyrimidinemethanol (competitive), 4-deoxypyridoxine (competitive); Km pyridoxine 66 µM, pyridoxine 28.5 µM, pyridoxine 25 µM, ATP 650 µM; kcat pyridoxine 0.3 /s, pyridoxine 0.36 /s; evidence: experimental, PMID 15249053, 2540841
3. oxygen + pyridoxine 5'-phosphate => hydrogen peroxide + pyridoxal 5'-phosphate (EC 1.4.3.5; PNPOXI-RXN)
   enzyme: pyridoxine 5'-phosphate oxidase, encoded by pdxH (b1638); cofactors: FMN; inhibited by 4-deoxypyridoxine 5'-phosphate (competitive), pyridoxal 5'-phosphate (mixed), pyridoxal 5'-phosphate (competitive), pyridoxine 5'-phosphate; Km pyridoxine 5'-phosphate 1.6 µM, pyridoxine 5'-phosphate 0.3 µM, pyridoxine 5'-phosphate 368 µM, pyridoxine 5'-phosphate 2 µM; kcat pyridoxine 5'-phosphate 0.25 /s, pyridoxine 5'-phosphate 0.13 /s, pyridoxine 5'-phosphate 0.3 /s, pyridoxine 5'-phosphate 33 /s, pyridoxine 5'-phosphate 1.72 /s; evidence: experimental, PMID 14342514, 13778735, 7860596, 7696318, 9693059, 11786019, 31484724, 34019876. Note: The differences in the kinetic data reported by different authors may be due to differences in activities of the tagged enzymes that were used.
4. ATP + pyridoxamine => H+ + ADP + pyridoxamine 5'-phosphate (EC 2.7.1.35; PYRAMKIN-RXN)
   enzyme: pyridoxamine kinase, encoded by pdxK (b2418); cofactors: Mg2+; inhibited by 4-deoxypyridoxine (competitive); Km pyridoxamine 2400 µM, pyridoxamine 30 µM, ATP 600 µM; kcat pyridoxamine 0.7 /s; evidence: experimental, PMID 8764513, 15249053, 2540841
5. oxygen + H2O + pyridoxamine 5'-phosphate => ammonium + hydrogen peroxide + pyridoxal 5'-phosphate (EC 1.4.3.5; PMPOXI-RXN)
   enzyme: pyridoxamine 5'-phosphate oxidase, encoded by pdxH (b1638); cofactors: FMN; inhibited by 4-deoxypyridoxine 5'-phosphate (competitive), pyridoxal 5'-phosphate (mixed), pyridoxal 5'-phosphate (competitive); Km pyridoxamine 5'-phosphate 36.92 µM, pyridoxamine 5'-phosphate 400 µM, pyridoxamine 5'-phosphate 105 µM; kcat pyridoxamine 5'-phosphate 0.0215 /s, pyridoxamine 5'-phosphate 28 /s, pyridoxamine 5'-phosphate 0.76 /s; evidence: experimental, PMID 7860596, 7696318, 28039149, 31484724. Note: The differences in the kinetic data reported by different authors may be due to differences in activities of the tagged enzymes that were used.
6. ATP + pyridoxal => H+ + ADP + pyridoxal 5'-phosphate (EC 2.7.1.35; PYRIDOXKIN-RXN)
   enzyme: pyridoxal kinase, encoded by pdxY (b1636); evidence: experimental, PMID 15249053, 9537380, 33269909
   enzyme: pyridoxal kinase, encoded by pdxK (b2418); cofactors: Mg2+, K+; inhibited by pyridoxal, pyridoxal 5'-phosphate, 4-deoxypyridoxine (competitive), AMP (competitive), 5-deoxypyridoxal (competitive), pyridoxal (competitive), pyridoxamine (competitive), pyridoxamine 5'-phosphate, pyridoxine 5'-phosphate; Km pyridoxal 240 µM, pyridoxal 60 µM, ATP 460 µM, ATP 600 µM, pyridoxal 50 µM, ATP 450 µM, pyridoxal 100 µM; kcat pyridoxal 2.3 /s, pyridoxal 4 /s; evidence: experimental, PMID 15249053, 16740960, 22848564, 25655354, 2540841. Note: The source of the enzyme purified and characterized in [PMID 4917899] was E. coli B.

Genes (4): pdxI, pdxK, pdxH, pdxY
